Text mining of the figure suggests these Homo sapiens genes: EGFR, JAK2, PTEN, STAT3, MTOR, E2F1, PCNA

Caption: The EGFR signaling pathway exerts its biological effects via two major modes of actions, namely, the cytoplasmic/ traditional (a) and the nuclear (b) signaling modes.a. The cytoplasmic/traditional EGFR pathway is consisted of five major modules: PLC-γ-CaMK/PKC, Ras-Raf-MAPK, PI-3K-Akt-mTOR, JAK2/STAT3 and STAT3. Activation of these signaling modules often leads to tumorigenesis, tumor proliferation, metastasis, chemoresistance, and radio-resistance.b. Nuclear EGFR has three key functions: (i) gene transactivation, (ii) tyrosine kinase, and (iii) protein-protein interaction.
Paper: EGFR-Targeted Therapy in Malignant Glioma: Novel Aspects and Mechanisms of Drug Resistance. Hui-Wen Lo. Curr Mol Pharmacol. ;3(1):37-52. PMC3606625, Fig. 1
Pathway figure: EGFR-Targeted Therapy in Malignant Glioma: Novel Aspects and Mechanisms of Drug Resistance
